# ARG81 regulon

Organism: Saccharomyces cerevisiae S288c
Source: YEASTRACT+
Targets: 352 genes: 95 with DNA binding evidence, 272 with expression evidence, 15 with both
Sign: positive means that the factor raises the gene's expression

lacZ - wt vs mutant promoter sequence (direct evidence; Turner 2002, PMID 12024015). Strain S288c. Condition: cells grown in rich medium (ariginine-repressing conditions). Genes negatively regulated (1):
ARG1

ChIP (direct evidence; Yoon 2004, PMID 15289616). Strain S288c. Condition: cells grown in synthetic medium without arginine, treated with sulfometuron methyl (induction of Gcn4 synthesis by isoleucine-valine starvation). Genes bound (1):
ARG1

Chip-on-chip (direct evidence; Harbison 2004, PMID 15343339). Strain S288c. Condition: SC medium; mid-log phase. Genes bound (28):
PHO5, PBY1, ARG56, EPL1, BUD27, YFR057W, MRPL6, IMP3, OYE2, NVJ1, YKL107W, ARG81, TAF13, AAC1, YMR086C-A, PDL32, ARG8, ARG1, YOL057W, YOR302W, CPA1, ISW2, DIP5, CUP9, FLO1,
IST2, RFC5, ARG3

Chip-on-chip (direct evidence; Harbison 2004, PMID 15343339). Strain S288c. Condition: YPD medium; mid-log phase. Genes bound (8):
YDL152W, YDL071C, YDL068W, TVP23, SPS2, EGD2, MDM31, EXO70

Chip-on-chip (direct evidence; Workman 2006, PMID 16709784). Strain S288c. Genes bound (9):
ARG56, EPL1, BUD27, ARG8, ARG1, YOR302W, CPA1, DIP5, ARG3

DNA footprinting (direct evidence; Messenguy 1991, PMID 2017180). Strain S288c. Condition: in vitro. Genes bound (2):
ARG56, ARG3

EMSA (direct evidence; Messenguy 1991, PMID 2017180). Strain S288c. Condition: in vitro. Genes bound (2):
CAR2, CAR1

RT-PCR - wt vs mutant promoter sequence (direct evidence; Dutoit 2010, PMID 20702421). Strain S288c. Condition: Minimal Media + Arginine. Genes positively regulated (1):
CAR1

RT-PCR - wt vs mutant promoter sequence (direct evidence; Dutoit 2010, PMID 20702421). Strain S288c. Condition: Minimal Media + Arginine. Genes negatively regulated (1):
ARG3

lacZ - wt vs mutant promoter sequence (direct evidence; Kovari 1993, PMID 8212891). Strain S288c. Genes bound (1):
CAR1

Chip-on-chip (direct evidence; Lee 2002, PMID 12399584). Strain S288c. Condition: YPD medium; mid-log phase. Genes bound (73):
MMS4, YBR099C, SHS1, RPL35A, RBS1, GID12, MSH5, ATG9, CCT4, NUP84, YDL071C, BDF2, YDL068W, RMD1, YDR042C, TVP23, PEX5, MRX10, MRPS28, VPS74, YDR426C, ECM11, SPS2, HAT2, TMA20,
MOT2, ARG56, RPL22B, MIL1, EPL1, BUD27, ATG1, TIP20, YGR026W, ARD1, EGD2, LHS1, STB6, RHO4, MMM1, DNM1, FAR10, EST2, MMS22, ARG81, YMR155W, ALG11, DBP6, RRP40, PPM2,
ARG8, CDC33, TRM13, ITR2, MDM20, GPD2, ARG1, NOC2, RAX1, YOR302W, CPA1, DIM1, DIP5, GLD1, BOI1, YBL029W, SRS2, SIP4, ARG3, EXO70, BNA3, SNR61, SNR71

 (Dubois 1991, PMID 2005902). Strain S288c. Genes regulated, sign not stated (1):
ARG56

Microarray analysis - wt vs TF mutant (indirect evidence; Reimand 2010, PMID 20385592). Strain S288c. Condition: YPD medium; mid-log phase. Genes positively regulated (1):
TVS1

Microarray analysis - wt vs TF mutant (indirect evidence; Reimand 2010, PMID 20385592). Strain S288c. Condition: YPD medium; mid-log phase. Genes negatively regulated (1):
YML034C-A

Enzyme activity - wt vs mutant promoter sequence (indirect evidence; Dubois 1997, PMID 9065690). Strain S288c. Condition: Nitrogen starvation. Genes positively regulated (1):
CAR1

Microarray analysis - WT vs TF Deletion (indirect evidence; Reimand 2010, PMID 20385592). Strain BY4741; S288C; R1158. Condition: Standard YPD conditions Dataset ewxtracted from The Longhorn Array Database (LAD). Transcription factor gene deletion. Genes positively regulated (163):
YBR225W, VVS1, RNQ1, SGF29, PGS1, YCR006C, MAK32, NPP1, YCR050C, IMG2, YDL228C, YDL218W, ACK1, YDL186W, AIT1, FAP7, CDC9, IWR1, SRP14, VAM6, SIT4, PRM7, FYV1, VPS54, CPP3,
MAK21, TVP23, SEC7, YDR187C, PRP28, PEX5, TRS23, ATO3, SYF1, ADA2, TRS31, SNM1, DIG2, VPS52, SPG3, YDR514C, SLF1, YDR537C, DLD3, YEL067C, SRB4, YER076C, SAK1, TMT1, YFL068W,
AGP3, RTF1, NIF3, CLG1, TIP20, ARO5, NUP145, SCY1, PUS2, YGR153W, YIP1, PBP1, BNS1, PEX21, YRF1-3, YHL026C, KEL1, OYE2, YHR217C, STH1, PCI8, TED1, DOT5, RPS14B, ATP12,
MHO1, URA8, PAU16, YKL162C, SHE2, CAB3, RGT1, SPC34, RHO4, SRL3, MLP1, JLP1, SPO75, PPR1, NEJ1, CTR3, CAR2, ARG81, VPS9, OGG1, PRP39, SHH3, YMR141C, AIM36, PAH1,
PAI3, DFG5, YMR324C, YRF1-6, PCL1, YNL193W, CBK1, NMA111, YNL095C, PDR18, ZPS1, PSF3, MCH4, MAM3, YSP3, AKR2, KTR1, INP53, PFY1, YOR131C, SIA1, YOR139C, ARP8, SME1, PNS1,
GET4, LCB4, MPC54, MCT1, FSF1, MCH5, YOR325W, TYE7, PIP2, YRF1-7, TGS1, CAR1, SWI1, YPR076W, TEF1, RDS3, RPN7, CLB2, RPS23B, YPR150W, MAY24, NCA2, TDA6, CUR1, KRE6,
ATG13, ARR2, DFP1, YAR062W, SRO77, ECM21, SEF1, GAL7, HSP26, FDH2, YER160C, YGR038C-B, YML100W-A

Microarray analysis - WT vs TF Deletion (indirect evidence; Reimand 2010, PMID 20385592). Strain BY4741; S288C; R1158. Condition: Standard YPD conditions Dataset ewxtracted from The Longhorn Array Database (LAD). Transcription factor gene deletion. Genes negatively regulated (107):
PHO89, HMLALPHA2, ATG22, YCR097W-A, GID12, SSS1, TAF10, CSN9, UPS3, CPP2, PHM6, MUS81, RPL12B, GUK1, TFB3, NTF2, ARG56, RPS26B, LOC1, ZRT1, HOS2, YGL188C, PAN2, OLE1, CGR1,
YGR064W, MRP13, RPL27A, RPS27B, NOP10, SPL2, RPL42B, NMD3, IMA3, BMT5, VTH2, NMD5, RRN3, SRP21, UTP11, CYT2, RRP14, YKL070W, CSE4, RPS21A, VPS13, STU2, FCF2, MNL2, FYV7,
PUT1, SMD3, PEP3, APS1, YLR171W, TAG1, NDL1, TMA7, RPS28B, YCS4, DBP9, RPS30A, RPS29A, VPS71, LFT1, RCH1, MTG1, EUC1, ECM16, CIN4, MRPS17, RNT1, RKR1, COX7, SAP30,
ADE4, YME2, PPN2, SWT21, TPM1, RPL9B, MPP6, ARG8, INO4, THP1, ARG1, IZH2, ULS1, RET1, SAS5, SPR2, RFC1, RPS10A, YOR302W, CPA1, YOR364W, SRP68, YAR1, NIP7, TYW1,
RSA1, SPC29, YPL077C, MFM1, POP5, ARG3, YFL013W-A

Systematic name: YML099C
Product: Arg81p
